Reaction: S-adenosyl-L-homocysteine (MNXM1102167) + mitomycin B (MNXM1107809) = 6-demethylmitomycin B (MNXM1107805) + S-adenosyl-L-methionine (MNXM1363767)
Mass and charge balanced.

The same reaction in each source database:
- Rhea: 6-demethylmitomycin B + S-adenosyl-L-methionine = mitomycin B + S-adenosyl-L-homocysteine

Names: mitomycin 6-O-methyltransferase
EC numbers: 2.1.1.316 (mitomycin 6-O-methyltransferase)
Source identifiers: Rhea 45100
MetaNetX MNXR192305
